(R)-pantothenate biosynthesis in Neisseria gonorrhoeae (strain NCCP11945)

Class: Cofactor biosynthesis

Sub-pathway: (R)-pantoate from 3-methyl-2-oxobutanoate
Step 1 of 2: 3-methyl-2-oxobutanoate hydroxymethyltransferase, gene panB (NGK_0605), UniProt B4RKE5, EC 2.1.2.11
  (6R)-5,10-methylene-5,6,7,8-tetrahydrofolate + 3-methyl-2-oxobutanoate + H2O = 2-dehydropantoate + (6S)-5,6,7,8-tetrahydrofolate [RHEA:11824]
  Cofactors: Mg(2+)
  Location: Cytoplasm
  Evidence for the pathway: by sequence model

Sub-pathway: beta-alanine from L-aspartate
Step 1 of 1: Aspartate 1-decarboxylase, gene panD (NGK_1295), UniProt B4RMD5, EC 4.1.1.11
  L-aspartate + H(+) = beta-alanine + CO2 [RHEA:19497]
  Cofactors: pyruvate
  Location: Cytoplasm
  Evidence for the pathway: by sequence model
